Pathway figure: Study on the mechanism of the MPAPO promoting of corneal wound repair and axonal regeneration (A) MPAPO activates the classic Wnt/Beta-catenin signaling pathway through the PAC1 receptor
Paper: The PACAP-derived peptide MPAPO facilitates corneal wound healing by promoting corneal epithelial cell proliferation and trigeminal ganglion cell axon regeneration. Zixian Wang, et al. Int J Biol Sci. 2019;15(12):2676-2691. PMC6854382, F10
Possible Homo sapiens genes, matched automatically to the figure's text: CTNNB1, CDK6, CDK4, E2F1, BCL2, PAFC
Possible Mus musculus genes, matched automatically to the figure's text: Ctnnb1, Cdk6, Cdk4, E2f1, gs, Gs, ac, Bcl2

Caption: Study on the mechanism of the MPAPO promoting of corneal wound repair and axonal regeneration (A) MPAPO activates the classic Wnt/β-catenin signaling pathway through the PAC1 receptor. (B) Schematic diagram of the mechanism by which MPAPO promotes axonal regeneration in trigeminal neurons.
